1-palmitoyl-2-lysophosphatidylcholine
Sus scrofa, Comparative Toxicogenomics Database, MeSH C089215

Effects on cell and tissue processes:
- [Bungarotoxins affects metabolic process] which results in decreased abundance of 1-palmitoyl-2-lysophosphatidylcholine, in Serum (PMID 34343594)
